Left side:
- 3-chloropropene [Allyl chloride]: CHEBI:82379; formula C3H5Cl, charge 0
- H2O [water]: CHEBI:15377; formula H2O, charge 0; SMILES O
Right side:
- allyl alcohol: CHEBI:16605; formula C3H6O, charge 0; SMILES C=CCO
- chloride: CHEBI:17996; formula Cl, charge -1; SMILES [Cl-]
- H(+) [hydron]: CHEBI:15378; formula H, charge 1; SMILES [H+]
Status: approved, chemically balanced.

Literature: PMID:4019411

These participants make up RHEA:89487: 3-chloropropene + H2O = allyl alcohol + chloride + H(+)
